Desal_2066 regulon
Desulfohalobium retbaense DSM 5692, RegPrecise 3

Regulator family: CRP
Regulator locus tag: Dret_1643
Regulog: Desal_2066 - Desulfovibrionales
Regulator type: Transcription factor
Size: 2 genes in 2 operons
Method: comparative genomics reconstruction; positions are relative to the first gene's start codon

Regulated operons:
Operon Dret_2254
  Site: CATTGATCTCAATCAATG at -305 (score 6.3)
  Dret_2254: FAD-dependent pyridine nucleotide-disulphide oxidoreductase
Operon Dret_1643
  Site: CATTGATGCAGATCAAGG at -85 (score 6.1)
  Dret_1643: transcriptional regulator, Crp/Fnr family
